Proposed simplified model of ADAP1-mediated T cell signaling stimulation leading to latent HIV-1 reactivation
ADAP1 promotes latent HIV-1 reactivation by selectively tuning KRAS–ERK–AP-1 T cell signaling-transcriptional axis. Nora-Guadalupe P. Ramirez, et al. Nat Commun. 2022;13:1109. PMC8888757, F8

a In resting conditions, ADAP1 is largely localized to the cytosol, HIV-1 is in a latent state and T cell programs are quiescent. b Upon stimulation (TCR/CD28), ADAP1 is re-localized to the cell membrane where it interacts with immune signalosome proteins including PKCθ and signal transducer protein KRAS, stimulating the MAPK pathway including KRAS–ERK–AP-1 (Fos/Jun). Activated AP-1 binds cis-elements on the HIV-1 genome inducing reactivation from latency. For T cell genes, ADAP1-induced AP-1 bind cis-elements of genes required for T cell programs, including genes that require NFAT:AP-1 cooperativity.

Candidate Homo sapiens genes, from OCR of the figure and alias matching: ALB, ADAP1, KRAS, CD28, JUN, FOS
Candidate Mus musculus genes, from OCR of the figure and alias matching: Alb, Adap1, Kras, Cd28, Jun, Fos
